Pathway figure: Sorghum Phytochrome B Inhibits Flowering in Long Days by Activating Expression of SbPRR37 and SbGHD7, Repressors of SbEHD1, SbCN8 and SbCN12
Paper: Sorghum Phytochrome B Inhibits Flowering in Long Days by Activating Expression of SbPRR37 and SbGHD7, Repressors of SbEHD1, SbCN8 and SbCN12 . Shanshan Yang, et al. PLoS One. 2014;9(8):e105352. PMC4133345, F5
Text mining of the figure suggests these Homo sapiens genes: GNAI1, PNMA3, GNAI3, EHD1, GNAO1, GNAT1, GNAI2, GNAZ, GNAT3, PNMA1, GNAT2

Caption: Phytochrome B (PhyB) is mediates light signaling that modulates flowering time in response to photoperiod in sorghum. In LD, PhyB up-regulates the expression of PRR37 and GHD7, two central floral repressors, during the evening phase of LD but with minimal influence in SD. Induction at this time of day is also dependent on output from the circadian clock. PhyB may stabilize and interact with PhyC, a candidate gene for Ma5 a locus that also contributes to photoperiod regulation of flowering time. SbPRR37 activates SbCO expression peaking at dawn. SbPRR37 and SbGhd7 repress expression of the floral inductors SbEHD1, SbCN8, SbCN12 and SbCN15, leading to delayed flowering in long days. In SD or 58 M (phyB-1), expression of the floral repressors SbPRR37 and SbGHD7 is reduced which results in floral initiation once plants have satisfied other requirements for flowering. PhyB was found to mediate repression of SbCN15 regardless of day length.
